Pou1f1 (POU class 1 homeobox 1)
Rattus norvegicus, PhosphoSitePlus regulatory sites

Protein type: DNA-binding; Transcription factor
UniProt: P10037

Modified sites with a known effect (1):
- T220 phosphorylation: RKRKRRTtISIAAKD | domain Homeodomain | function: molecular association, regulation; activity, inhibited | process: transcription, inhibited | protein binding: Ets-1 (induced) | other binding: DNA (disrupted) | note: Phosphorylation of T220 inhibits DNA-binding activity of GHF-1.; stimulates binding to dimeric, but not to monomeric GHF-1 sites in the rPRL promoter | PMID 12242337; 19887646; 8524234
